Organism: Homo sapiens
Source: MitoCarta3.0 (Rath et al. 2021, PMID:33174596)

Members (5):
- ATPAF1: (matrix)
- TMEM70 (transmembrane protein 70): (inner membrane)
- ATPAF2: (matrix)
- ATPSCKMT (ATP synthase c subunit lysine N-methyltransferase): (inner membrane)
- FMC1: (matrix)

Mitochondrial pathway: CV assembly factors
Parent terms: is a Complex V
